Rps6ka5 (ribosomal protein S6 kinase A5)
Rattus norvegicus, PhosphoSitePlus kinase-substrate dataset

Notation: residue and position, then seven residues on each side, with modifiable residues in lower case

Substrates (1):
- Creb1 (cAMP responsive element binding protein 1): S133 EILsRRPsYRkILND in pKID (in vitro, human kinase)
